Reaction: NADH + H+ + D-Erythrulose <-> NAD+ + D-Threitol (SABIO-RK)

Gallus gallus: erythrulose reductase (EC 1.1.1.162).
  D-Erythrulose + H+ + NADH => D-Threitol + NAD+; 25 °C; Km(D-Erythrulose) 0.00038 M, Km(NADH) 6.7e-05 M
Ovis aries: L-iditol 2-dehydrogenase (EC 1.1.1.14), SORD (P07846). Source: Reversible inhibition of sheep liver sorbitol dehydrogenase by thiol compounds (PMID 8898899).
  D-Threitol + NAD+ => H+ + D-Erythrulose + NADH; tissue liver; rate law Substituted-enzyme mechanism; pH 7.4, 23.5 °C; Km(D-Threitol) 1.4 M, Vmax/Km(D-Threitol) 0.071 M^-1 s^-1, Vmax 0.1 s^-1, concentration(NAD+) 0.00094 M
  D-Threitol + NAD+ => NADH + D-Erythrulose + H+; tissue liver; rate law Substituted-enzyme mechanism; pH 9.9, 23.5 °C; Km(D-Threitol) 0.76 M, Vmax 1 s^-1, Vmax/Km(D-Threitol) 1.3 M^-1 s^-1, concentration(NAD+) 0.00094 M